receptor
Organism: Homo sapiens
Source: talklr, functional category of intercellular communication

Members (530):
ACKR1, ACKR2, ACKR3, ACKR4, ACVR1, ACVR1B, ACVR1C, ACVR2A, ACVR2B, ACVRL1, ADCY1, ADCYAP1R1, ADGRB2, ADGRE5, ADGRG1, ADGRL1, ADGRL2, ADIPOR1, ADIPOR2, ADORA1, ADORA2B, ADRA2A, ADRA2B, ADRB2, ADRB3, AGTR1, AGTR2, ALK, AMHR2, APCDD1, APLNR, APLP2, ASGR1, ASGR2, ATP6AP2, ATRN, AVPR1A, AVPR1B, AVPR2, AXL, BAMBI, BCAM, BDKRB1, BDKRB2, BMPR1A, BMPR1B, BMPR2, BOC, BRS3, C3AR1
C5AR1, C5AR2, CALCR, CALCRL, CCKAR, CCKBR, CCR1, CCR10, CCR2, CCR3, CCR4, CCR5, CCR6, CCR7, CCR8, CCR9, CCRL2, CD177, CD180, CD19, CD1A, CD27, CD28, CD36, CD4, CD40, CD44, CD46, CD47, CD5, CD53, CD63, CD72, CD74, CD79A, CD81, CD93, CDH10, CDH5, CDH7, CDON, CELSR1, CHRM1, CHRM3, CLEC4M, CMKLR1, CMKLR2, CNR1, CNTFR, CNTN1
CNTNAP1, CNTNAP2, CR1, CRHR1, CRHR2, CRLF1, CSF1R, CSF2RA, CSF2RB, CSF3R, CSPG4, CX3CR1, CXCR1, CXCR2, CXCR3, CXCR4, CXCR5, CXCR6, DCBLD2, DCC, DDR1, DDR2, DPP4, DRD2, EDA2R, EDAR, EDNRA, EDNRB, EGFR, EPHA1, EPHA2, EPHA3, EPHA4, EPHA5, EPHA6, EPHA7, EPHA8, EPHB1, EPHB2, EPHB3, EPHB4, EPHB6, EPOR, ERBB2, ERBB3, ERBB4, F2R, F2RL1, F2RL2, F2RL3
F3, FAS, FCER1A, FCGR1A, FGFR1, FGFR2, FGFR3, FGFR4, FGFRL1, FLT1, FLT3, FLT4, FPR1, FPR2, FPR3, FSHR, FXYD6, FZD1, FZD10, FZD2, FZD3, FZD4, FZD5, FZD6, FZD7, FZD8, FZD9, GALR1, GALR2, GALR3, GCGR, GFRA1, GFRA2, GFRA3, GFRA4, GHR, GHRHR, GHSR, GIPR, GLP1R, GLP2R, GNRHR, GP1BA, GP9, GPC1, GPC4, GPC5, GPIHBP1, GPR135, GPR151
GPR182, GPR37, GPR37L1, GPR39, GPR75, GRIN2C, GRIN2D, GRM1, GRM5, GRPR, GUCY2C, HCRTR1, HCRTR2, HHIP, HJV, HMMR, HRH4, HTR2A, HTR2C, HTR6, IFNAR1, IFNAR2, IFNGR1, IFNGR2, IFNLR1, IGF1R, IGF2R, IGFLR1, IL10RA, IL10RB, IL11RA, IL12RB1, IL12RB2, IL13RA1, IL13RA2, IL15RA, IL17RA, IL17RB, IL17RC, IL18R1, IL18RAP, IL1R1, IL1R2, IL1RAP, IL1RAPL1, IL1RL2, IL20RA, IL20RB, IL21R, IL22RA1
IL22RA2, IL23R, IL27RA, IL2RA, IL2RB, IL2RG, IL31RA, IL3RA, IL4R, IL5RA, IL6R, IL6ST, IL7R, IL9R, INSR, ITGA1, ITGA10, ITGA11, ITGA2, ITGA2B, ITGA3, ITGA4, ITGA5, ITGA6, ITGA7, ITGA8, ITGA9, ITGAD, ITGAE, ITGAL, ITGAM, ITGAV, ITGAX, ITGB1, ITGB2, ITGB3, ITGB4, ITGB5, ITGB6, ITGB7, ITGB8, KCNJ10, KDR, KIR2DL1, KIR2DL3, KIR2DL4, KIR2DS4, KIR3DL1, KIR3DL2, KISS1R
KIT, KLB, KLRC1, KLRC2, KLRD1, KLRK1, KREMEN1, KREMEN2, LAMP1, LDLR, LEPR, LGR4, LGR5, LGR6, LHCGR, LIFR, LILRA3, LILRB1, LILRB2, LINGO1, LMBR1L, LPAR1, LPAR2, LPAR3, LPAR4, LRP1, LRP11, LRP2, LRP4, LRP5, LRP6, LRP8, LRRC4, LRRC4C, LSR, LTBR, MARCO, MAS1, MC1R, MC2R, MC3R, MC4R, MC5R, MCAM, MCHR1, MCHR2, MERTK, MET, MFRP, MLNR
MPL, MRGPRX1, MRGPRX2, MST1R, MTNR1A, MTNR1B, MUSK, NCSTN, NECTIN1, NECTIN2, NECTIN4, NEO1, NGFR, NMBR, NMUR1, NMUR2, NOTCH1, NOTCH2, NOTCH3, NOTCH4, NPBWR1, NPBWR2, NPFFR1, NPFFR2, NPR1, NPR2, NPR3, NPSR1, NPY1R, NPY2R, NPY4R, NPY5R, NRCAM, NRP1, NRP2, NRSN1, NRXN1, NRXN2, NRXN3, NTRK1, NTRK2, NTRK3, NTSR1, NTSR2, OGFR, OLR1, OPRD1, OPRK1, OPRL1, OPRM1
OR1G1, OSMR, OXTR, P2RY12, P2RY14, PDGFRA, PDGFRB, PECAM1, PLA2R1, PLAUR, PLD2, PLGRKT, PLXNA1, PLXNA2, PLXNA3, PLXNA4, PLXNB1, PLXNB2, PLXNB3, PLXNC1, PLXND1, PRLHR, PRLR, PROCR, PROKR1, PROKR2, PTCH1, PTCH2, PTGDR, PTGDR2, PTGIR, PTH1R, PTH2R, PTPRB, PTPRF, PTPRG, PTPRM, PTPRS, PTPRU, PTPRZ1, PVR, QRFPR, RAMP1, RAMP2, RET, RHAG, RHBDL2, ROBO1, ROBO2, ROBO3
ROBO4, ROR1, ROR2, RPSA, RTN4R, RTN4RL1, RXFP1, RXFP2, RXFP3, RXFP4, RYK, S1PR1, SCARB1, SCARF1, SCTR, SDC1, SDC2, SDC3, SELL, SELP, SMO, SSTR1, SSTR2, SSTR3, SSTR4, SSTR5, STRA6, TACR1, TACR2, TACR3, TBXA2R, TEK, TFR2, TFRC, TGFBR1, TGFBR2, TGFBR3, THBD, TIE1, TLR2, TLR4, TLR5, TLR6, TLR9, TMEM67, TNFRSF10A, TNFRSF10B, TNFRSF10C, TNFRSF10D, TNFRSF11A
TNFRSF11B, TNFRSF12A, TNFRSF13B, TNFRSF13C, TNFRSF14, TNFRSF17, TNFRSF18, TNFRSF19, TNFRSF1A, TNFRSF1B, TNFRSF21, TNFRSF25, TNFRSF4, TNFRSF6B, TNFRSF8, TNFRSF9, TREM2, TRHR, TSHR, TSPAN1, TYRO3, UNC5A, UNC5B, UNC5C, UNC5D, UTS2R, VIPR1, VIPR2, VLDLR, XCR1